lpar3 (ZFIN:ZDB-GENE-120202-1)
Organism: Danio rerio
Type: Gene Ontology causal activity model

Annotated activities:
- lpar3 has lysophosphatidic acid receptor activity [PMID 21971049]
- lpar3 acts causally upstream of or within Kupffer's vesicle development [PMID 23095890]
- lpar3 acts causally upstream of or within cilium assembly [PMID 23095890]
- lpar3 acts causally upstream of or within determination of heart left/right asymmetry [PMID 23095890]
- lpar3 acts causally upstream of or within erythrocyte differentiation [PMID 21915944]
- lpar3 acts causally upstream of or within positive regulation of erythrocyte differentiation [PMID 27244685]
- lpar3 acts causally upstream of or within determination of left/right symmetry [PMID 23095890]
- lpar3 acts causally upstream of or within regulation of calcium-mediated signaling [PMID 23095890]